Apoptosis pathway and potential targets for pharmacological modulation
Macrophage Death as a Pharmacological Target in Atherosclerosis. Wim Martinet, et al. Front Pharmacol. 2019;10:306. PMC6458279, F1

Overview of the apoptosis pathway and potential targets for pharmacological modulation. Pro-apoptotic factors are illustrated in red and prosurvival factors in green. Apoptosis can be initiated by multiple factors. Extrinsic pro-apoptotic pathways are activated when death ligands such as Fas ligand (FasL), TNFα and TNF-related apoptosis-inducing ligand (TRAIL) bind on death receptors (DR) such as Fas, TNFR1 and DR4/5, respectively. These receptors contain a death domain (DD) on the cytoplasmic side of the cell membrane, which can interact with other DD-containing proteins. The TNFα pathway is illustrated in more detail in . Upon binding of FasL to Fas or TRAIL to DR4/5, Fas-associated death domain (FADD) is recruited. Consequently, FADD recruits pro-caspase 8 and converts it to active caspase 8. When caspase 8 is inhibited, for example by nitrosylation (due to high levels of NO production), or by peroxidation resulting from oxidative stress inside the plaque, a switch from apoptosis to necroptosis is observed, as further depicted in . Other pro-apoptotic pathways include the activation of pattern recognition receptors (PRRs) by pathogen associated molecular patterns (PAMPs) and ER stress, both generating active caspases 9 and 12. Prolonged ER stress can activate the unfolded protein response (UPR), of which CCAAT-enhancer-binding protein homologous protein (CHOP) has been demonstrated to be a crucial pro-apoptotic effector in macrophages. CHOP promotes Ca2+ release from the ER, which in turn promotes activation of Ca2+/calmodulin-dependent protein kinase II (CamKII). The latter can induce Ca2+ uptake by the mitochondria which alters their membrane potential, thereby triggering the release of pro-apoptotic proteins, such as cytochrome C. Cytochrome C forms, together with caspase 9 and apaf-1, a complex called the apoptosome which also activates the effector caspases of apoptosis. Intrinsic pro-apoptotic pathways are activated upon exposure to ER stress, along with other cellular stressors or damage associated molecular patterns (DAMPs). They can activate mitogen-activated protein kinase (MAPK) signaling pathways which provide either pro-apoptotic (through JNK or p38 activation) or prosurvival signals (through ERK1/2 activation). The protein synthesis inhibitors anisomycin and cycloheximide are known to induce macrophage apoptosis through the p38 MAPK pathway. The pro-apoptotic pathways eventually lead to the activation of effector caspases 3, 6, and 7 which induce DNA fragmentation, membrane blebbing and cell shrinkage, all key features of apoptosis. Apoptosis can be pharmacologically inhibited by the pan-caspase inhibitor z-vad-fmk.

Possible Homo sapiens genes, matched automatically to the figure's text: TLR2, TLR4, FADD, CD36, FOXO3, BAD, HTRA2, ENDOG, BAX
